Pathway figure: Lysine catabolism in monogastric animals
Paper: Lysine nutrition in swine and the related monogastric animals: muscle protein biosynthesis and beyond. Shengfa F Liao, et al. Springerplus. 2015;4:147. PMC4377136, F3

Caption: Lysine catabolism in monogastric animals. Lysine is catabolized via the saccharopine pathway and the pipecolate pathway. The enzymes involved include: (1) Lysine α-ketoglutarate reductase; (2) saccharopine dehydrogenase; (3) lysine oxidase; (4) spontaneous; (5) peperideine-2-carboxylic acid reductase; (6) pipecolate oxidase; (7) spontaneous; (8) enzymes including aminoadipate semialdehyde dehydrogenase, aminoadipate aminotransferase, α-ketoacid dehydrogenase, glutaryl-CoA dehydrogenase, glutaconyl-CoA decarboxylase, enol-CoA hydratase, and β-hydroxyacyl-CoA dehydrogenase for seven steps; (9) thiolase; (10) enzymes of the TCA cycle. Adapted from Wu ().
